Automatic matches of the figure's words to Homo sapiens gene names (unchecked): CD14, IRAK4, TRAF6, VDR, FOS, EGFR
Automatic matches of the figure's words to Mus musculus gene names (unchecked): Cd14, Irak4, Traf6, Vdr, ras, Fos, Egfr

Caption: Examples of the signaling molecules and pathways that result in upregulation of AMP expression. (A) The LPS complex (TLR4, CD14, and MD2) recognizes PAMPS (LPS) and uses adapter proteins (MyD88 and MAL) to activate intracellular protein kinases (IRAK1 and IRAK4). These intracellular kinases trigger a signaling cascade (TAK1, TRAF6, Akt, MAPK and the subfamilies ERK/JNK/P38) initiating transcription factors (NF-κB and AP1) to upregulate AMPs and pro-inflammatory cytokines (IL-6, IL-1, IL-8, IL-12, TNF-α, and IFN-γ). (B) Vitamin D is absorbed from the conversion of UV light in the skin or from the diet and is metabolized by various enzymes (1α-hydroxylase) of the kidney and liver to produce the active metabolite, calcitriol (1,25 D). Calcitriol will bind intracellular receptors (VDR and RXR) that heterodimerize and target specific DNA sequences with VDREs, such as CAMP and DEFB2, to upregulate AMP expression. (C) Andrographolide (ANDRO) activates a ligand-induced dimerization of epidermal growth factor receptor (EGFR), allowing for tyrosine kinase activity and auto-phosphorylation. This triggers an intracellular signaling cascade (MAPK and subfamilies RAS/RAF/MEK/ERK and JNK), activating transcription factors (JUN/FOS and ERK) to upregulate AMP expression without the activation of the pro-inflammatory NF-κB pathway.
Paper: Antimicrobial Peptide Expression at the Ocular Surface and Their Therapeutic Use in the Treatment of Microbial Keratitis. Allison H. Shannon, et al. Front Microbiol. 2022;13:857735. PMC9201425, F3
Pathway figure: Antimicrobial Peptide Expression at the Ocular Surface and Their Therapeutic Use in the Treatment of Microbial Keratitis
